IMP biosynthesis via de novo pathway in Lacticaseibacillus casei (Lactobacillus casei)

Class: Purine metabolism

Sub-pathway: 5-amino-1-(5-phospho-D-ribosyl)imidazole from N(2)-formyl-N(1)-(5-phospho-D-ribosyl)glycinamide
Step 1 of 2: Phosphoribosylformylglycinamidine synthase subunit PurL, gene purL, UniProt P35852, EC 6.3.5.3
  N(2)-formyl-N(1)-(5-phospho-beta-D-ribosyl)glycinamide + L-glutamine + ATP + H2O = 2-formamido-N(1)-(5-O-phospho-beta-D-ribosyl)acetamidine + L-glutamate + ADP + phosphate + H(+) [RHEA:17129]
  Location: Cytoplasm
  Function: Part of the phosphoribosylformylglycinamidine synthase complex involved in the purines biosynthetic pathway. Catalyzes the ATP-dependent conversion of formylglycinamide ribonucleotide (FGAR) and glutamine to yield formylglycinamidine ribonucleotide (FGAM) and glutamate. The FGAM synthase complex is composed of three subunits. PurQ produces an ammonia molecule by converting glutamine to glutamate. PurL transfers the ammonia molecule to FGAR to form FGAM in an ATP-dependent manner. PurS interacts with PurQ and PurL and is thought to assist in the transfer of the ammonia molecule from PurQ to PurL.
  Evidence for the pathway: by sequence model
Step 1 of 2: Phosphoribosylformylglycinamidine synthase subunit PurQ, gene purQ, UniProt P35851, EC 6.3.5.3, 3.5.1.2
  N(2)-formyl-N(1)-(5-phospho-beta-D-ribosyl)glycinamide + L-glutamine + ATP + H2O = 2-formamido-N(1)-(5-O-phospho-beta-D-ribosyl)acetamidine + L-glutamate + ADP + phosphate + H(+) [RHEA:17129]
  L-glutamine + H2O = L-glutamate + NH4(+) [RHEA:15889]
  Location: Cytoplasm

Sub-pathway: N(1)-(5-phospho-D-ribosyl)glycinamide from 5-phospho-alpha-D-ribose 1-diphosphate
Step 1 of 2: Amidophosphoribosyltransferase, gene purF, UniProt P35853, EC 2.4.2.14
  5-phospho-beta-D-ribosylamine + L-glutamate + diphosphate = 5-phospho-alpha-D-ribose 1-diphosphate + L-glutamine + H2O [RHEA:14905]
  Evidence for the pathway: by sequence model
